MNXR154037: 4 Oxopentanoyl CoA 4 dehydrogenase (NAD)

Reaction: 4 Hydroxypentanoyl CoA + NAD(+) = 4 Oxopentanoyl CoA + NADH
Not balanced or not checked.
Compounds:
- 4 Hydroxypentanoyl CoA (MNXM1091958; biggM:4hptcoa)
- NAD(+) (MNXM8; chebi:57540), C21H26N7O14P2, charge -1, SMILES NC(=O)C1=CC=C[N+]([C@@H]2O[C@H](COP(=O)([O-])OP(=O)([O-])OC[C@H]3O[C@@H](N4C=NC5=C4N=CN=C5N)[C@H](O)[C@@H]3O)[C@@H](O)[C@H]2O)=C1
- 4 Oxopentanoyl CoA (MNXM1091973; biggM:4oxptcoa)
- NADH (MNXM10; chebi:57945), C21H27N7O14P2, charge -2, SMILES NC(=O)C1=CN([C@@H]2O[C@H](COP(=O)([O-])OP(=O)([O-])OC[C@H]3O[C@@H](N4C=NC5=C4N=CN=C5N)[C@H](O)[C@@H]3O)[C@@H](O)[C@H]2O)C=CC1

The same reaction in each source database:
- BiGG 4OXPTCOADHx (4 Oxopentanoyl CoA 4 dehydrogenase (NAD)): Nicotinamide adenine dinucleotide + 4 Hydroxypentanoyl CoA = H+ + Nicotinamide adenine dinucleotide - reduced + 4 Oxopentanoyl CoA
